Type: protein
Organism: Homo sapiens

Targets:
1. [this protein] down-regulates SMAD3 by binding; target in SMAD3/SMAD4. PMID 12904571
2. [this protein] down-regulates the activity of SMAD3/SMAD4 (complex) by binding. PMID 12904571
3. [this protein] down-regulates SMAD4 by binding; target in SMAD3/SMAD4. PMID 12904571
4. [this protein] down-regulates STAT1 by binding. PMID 11248056
5. [this protein] up-regulates RPA2 by phosphorylation at Ser8, Ser4. PMID 20016603
6. [this protein] up-regulates TP53BP1 by sumoylation. PMID 20016603

Regulator: PIAS4
Identifier: Q8N2W9
Protein name: E3 SUMO-protein ligase PIAS4